Organism: Cercospora nicotianae (Barn spot disease fungus)

Member: Pyridoxal 5'-phosphate synthase subunit PDX1, gene PDX1, UniProt O59905, EC 4.3.3.6
  aldehydo-D-ribose 5-phosphate + D-glyceraldehyde 3-phosphate + L-glutamine = pyridoxal 5'-phosphate + L-glutamate + phosphate + 3 H2O + H(+) [RHEA:31507]

Pathway: pyridoxal 5'-phosphate biosynthesis (cofactor biosynthesis) in Cercospora nicotianae (Barn spot disease fungus).
